Estrogen receptor (ER) pathway includes the canonical and the non-canonical ER pathways
Estrogen receptor-positive breast cancer molecular signatures and therapeutic potentials (Review). MEI HONG ZHANG, et al. Biomed Rep. 2014 Jan;2(1):41-52. PMC3916982, Figure 1

The estrogen receptor (ER) pathway includes the canonical and the non-canonical ER pathways. In the canonical pathway, the cytoplasmic estrogens bind directly to the nuclear membrane estrogen receptor and activate signaling. In the non-canonical pathway, the extracellular estrogens bind to the plasma membrane receptors and activate the phosphatidylinositol-3-kinase (PI3K) or Ras signaling pathway. Alternatively, the estrogens first penetrate through the cell membrane and then bind to the estrogen receptor monomer, which is then dimerized and transported into the nucleus to activate signaling. Treatment with tamoxifen blocks the binding of estrogen and, thus, inhibits the estrogen-activated signaling. Treatment with fulvestrant inhibits the cytoplasmic dimerization of estrogen. Treatment with aromatase inhibitors, such as letrozole, anastrozole and exemestane blocks estrogen production. Another characteristic correlated to the ER pathway is the progesterone receptor (PR) signaling, which is also involved in the regulation of luminal type breast cancer development. CoR, coregulators; RE, response element; TFs, transcription factors; mER, membrane ER; HER, human epidermal growth factor receptor; MAPK, mitogen-activated protein kinase; ERE, estrogen response element; PRE, progesterone response element.
